One subsystem of Curated model of A. baumannii AYE (BioModels MODEL2406250007), a genome-scale metabolic model of Acinetobacter baumannii AYE: 1 reaction and 8 genes.

1. NONACP
   3 Malonyl-[acyl-carrier protein] + 6 Nicotinamide adenine dinucleotide phosphate - reduced + Propanoyl-ACP → 3 Acyl carrier protein + 3 CO2 + 6 Nicotinamide adenine dinucleotide phosphate + Nonanoyl-ACP  (cytosol)
   Genes: ABAYE_RS07935 or ABAYE_RS08850 or ABAYE_RS11380 or (ABAYE_RS14915 and ABAYE_RS16180 and ABAYE_RS14690 and ABAYE_RS12850 and ABAYE_RS08270)

Subsystem: Fatty acid biosynthesis             (nonanoic acid; c9:0)